Organism: Homo sapiens
Source: miRTarBase
Content: experimentally tested microRNA to target interactions; genes are those of the organism named

Repressed targets with strong evidence (8):
- BMI1 (BMI1 proto-oncogene, polycomb ring finger): Immunofluorescence, Western blot (site AUAUGACAUAACAGGAAACAGUA); PMID 23695168
- VEGFA (vascular endothelial growth factor A): Immunohistochemistry (IHC), Luciferase reporter assay, qRT-PCR, Western blotting (site CTTTTTAATTAGAAATTAAGAAATTAAAACAGTTAATTTAATTA); PMID 31652600
- LEF1 (lymphoid enhancer binding factor 1): Immunofluorescence, Western blot (site UUCUUUUCUUUUUUUAAACAGUA); PMID 23695168
- TCF4 (transcription factor 4): Immunofluorescence, Western blot (site AAAAAAAAAAAAGAUAAACAGUU); PMID 23695168
- CDKN1B (cyclin dependent kinase inhibitor 1B): Luciferase reporter assay, Western blot (site GGAUACUACAUCUUUAAACAGUA); PAR-CLIP, Luciferase reporter assay, Western blot, qrt-pcr; PMID 24381057, 31933800
- KRAS (KRas proto-oncogene, GTPase): qRT-PCR, Western blot; PMID 23667495
- DPYSL2 (dihydropyrimidinase like 2): qRT-PCR, Western blot; PMID 23667495
- THRB (thyroid hormone receptor beta): Luciferase reporter assay, qRT-PCR, Western blot (site AGAUUUGUGUUUUGCAAACAGUG); PMID 24440748

Tested and not found to be a functional target (1):
- DCSTAMP (dendrocyte expressed seven transmembrane protein): Microarray, qRT-PCR; PMID 22952876

Weak evidence from HITS-CLIP, PMID 19536157 (6):
- BEND6 (BEN domain containing 6)
- MRPL19 (mitochondrial ribosomal protein L19)
- ZNF799 (zinc finger protein 799)
- IRS1 (insulin receptor substrate 1)
- BMPR2 (bone morphogenetic protein receptor type 2)
- HARS1 (histidyl-tRNA synthetase 1)

Weak evidence from HITS-CLIP, PMID 23313552 (2):
MAP3K1, MTDH

Weak evidence from HITS-CLIP, PMID 23824327 (13):
CCDC137, CCDC39, CLASP1, GFRA1, HACE1, HEYL, ITPRIPL1, MVK, PIGP, RHOBTB3, SHPK, SMU1, ZNF621

Weak evidence from HITS-CLIP, PMID 27418678 (5):
HOOK3, RAI1, SEMA6D, SLC25A37, UGGT1

Weak evidence from Microarray, PMID 23807165 (12):
BAG4, CASD1, CDK6, IL3, ITGA9, NOTCH2NLA, RAB3B, RHOU, SMAD4, TBK1, TNF, TNFAIP8

Weak evidence from Microarray, qRT-PCR, PMID 22952876 (1):
MMP2

Weak evidence from PAR-CLIP, PMID 20371350 (5):
- MED4 (mediator complex subunit 4)
- REST (RE1 silencing transcription factor)
- RPS16 (ribosomal protein S16)
- TMCC1 (transmembrane and coiled-coil domain family 1)
- TMED2 (transmembrane p24 trafficking protein 2)

Weak evidence from PAR-CLIP, PMID 21572407 (6):
- ADORA2B (adenosine A2b receptor)
- ATP5MC3 (ATP synthase membrane subunit c locus 3)
- EGLN1 (egl-9 family hypoxia inducible factor 1)
- EPM2AIP1 (EPM2A interacting protein 1)
- LIPA (lipase A, lysosomal acid type)
- LNPK (lunapark, ER junction formation factor)

Weak evidence from PAR-CLIP, PMID 22012620 (3):
- TADA2A (transcriptional adaptor 2A)
- TXNDC16 (thioredoxin domain containing 16)
- WNK1 (WNK lysine deficient protein kinase 1)

Weak evidence from PAR-CLIP, PMID 22291592 (2):
AKR1B10, CYP1A1

Weak evidence from PAR-CLIP, PMID 23446348 (4):
CALHM5 DSTN RPL7 RTP4

Weak evidence from PAR-CLIP, PMID 23592263 (3):
PDK3, SKI, LAMC1

Weak evidence from PAR-CLIP, PMID 23708386 (1):
EIPR1

Weak evidence from PAR-CLIP, PMID 24398324 (2):
ZNF788P UBE2D1

Weak evidence from PAR-CLIP, PMID 26701625 (2):
DOT1L GOT1

microRNA: hsa-miR-452-5p
